# MTOR Signaling
Organism: Homo sapiens
SIGNOR pathway: SIGNOR-MS

The mammalian target of rapamycin (mTOR) signaling pathway couples energy and nutrient abundance to cellular growth. mTor is serine/threonine kinase acting in two complexes (mTORC1 and mTORC2) which exert their actions by regulating other important kinases, such as S6K and Akt.

Causal relations, from stimulus to outcome:
1. INS (Insulin) [extracellular] up-regulates the activity of INSR [receptor] by binding.
  Evidence (PMID 2550426; Homo sapiens): Our previous studies indicated that amino acid residues 240-250 in the cysteine-rich region of the human insulin receptor alpha-subunit constitute a site in which insulin binds.
  Evidence (PMID 16956584; Cricetulus griseus): Insulin binds to the alpha subunit of the insulin receptor (IR) on the cell surface.
2. AminoAcids (stimulus) [extracellular] up-regulates LAMTOR (complex) (indirect); target in mTORC1.
  Evidence (PMID 20381137; Homo sapiens, HEK-293 cell): The trimeric Ragulator complex, which comprises the p18, p14, and MP1 proteins, anchors the Rag GTPases to the lysosome, and, like the Rags, is necessary for mTORC1 activation by amino acids
3. PTEN (Phosphatidylinositol 3,4,5-trisphosphate 3-phosphatase and dual-specificity protein phosphatase PTEN) down-regulates the quantity of PIP3 (small molecule) [receptor] by chemical modification.
  Evidence (PMID 11875759; Homo sapiens): PTEN dephosphorylates PI3P, lowering its cellular levels and resulting in the down-regulation of AKT.
4. mTORC2 (complex: MTOR, EEF1A1, PRR5, RICTOR, DEPTOR, MLST8) up-regulates the activity of AKT (protein family) by phosphorylation.
  Evidence (PMID 21157483; Homo sapiens): Mammalian TOR complex 1 (mTORC1) and mTORC2 exert their actions by regulating other important kinases, such as S6 kinase (S6K) and Akt.Recent findings have revealed novel important roles for mTORC2 in the phosphorylation of AGC kinase family members. mTORC2 phosphorylates and activates Akt, SGK, and PKC, which regulate cell survival, cell cycle progression and anabolism
  Evidence (PMID 21592956; Homo sapiens, blood platelet): Protein kinase B (PKB, Akt) is a Ser/Thr kinase involved in the regulation of cell survival, proliferation, and metabolism and is activated by dual phosphorylation on Thr(308) in the activation loop and Ser(473) in the hydrophobic motif. It plays a contributory role to platelet function, although little is known about its regulation. In this study, we investigated the role of the mammalian target of rapamycin complex (mTORC)-2 in Akt regulation using the recently identified small molecule ATP competitive mTOR inhibitors PP242 and Torin1.
5. ERK1/2 (protein family: MAPK3, MAPK1) up-regulates the activity of RPS6KA1 by phosphorylation at Thr359 (DTEFTSRtPKDSPGI), Ser221 (DHEKKAYsFCGTVEY), Ser380 (HQLFRGFsFVATGLM), Ser363 (TSRTPKDsPGIPPSA), Thr573 (AENGLLMtPCYTANF), Ser732 (RRVRKLPsTTL).
  Evidence (PMID 9430688; Chlorocebus aethiops, COS cell): Several lines of evidence indicate that the mapkap-k1 isoforms are also activated by mapks in vivo via the ras-dependent protein kinase cascade that is triggered by growth factors or tumor-promoting phorbol esters, such as phorbol 12-myristate 13-acetate (pma). here we identify six sites in mapkap-k1a that become phosphorylated in transfected cos-1 cells. The inactive form of mapkap-k1a in unstimulated cells is partially phosphorylated at ser222 and ser733. Stimulation with phorbol 12-myristate 13-acetate induces the phosphorylation of thr360, ser364, thr574, and ser381 and increases the phosphorylation of ser222 and ser733.
6. ERK1/2 (protein family) increases the expression of PPARG [nuclear factor] by phosphorylation.
  Evidence (PMID 12270934; Mus musculus, 3T3-L1 cell): Our results suggest that activation of the MEK/ERK signaling pathway during the initial 12 h of adipogenesis enhances the activity of factors that regulate both C/EBPalpha and PPARgamma expression.
7. ERK1/2 (protein family) up-regulates SREBF1 [nuclear factor] by phosphorylation at Ser117 (YPSMPAFsPGPGIKE).
  Evidence (PMID 10915800; Homo sapiens): Map kinases erk1/2 phosphorylate sterol regulatory element-binding protein (srebp)-1a at serine 117 in vitro. mutation of serine 117 to alanine abolished erk2-mediated phosphorylation in vitro and the map kinase-related transcriptional activation of srebp-1a by insulin and platelet-derived growth factor in vivo.
8. ERK1/2 (protein family) up-regulates the activity of PPARG [nuclear factor] by phosphorylation at Ser112 (AIKVEPAsPPYYSEK).
  Evidence (PMID 11733495; Homo sapiens): Moreover, the inhibition of erks 1 and 2 with a mek inhibitor, u1026, lead to an inhibition in the decay of ppargamma proteins, indicating that serine phosphorylation influences the degradation of ppargamma in fat cells.
9. PIP3 (small molecule) [receptor] up-regulates the activity of PDPK1 by relocalization.
  Evidence (PMID 9637919; Chlorocebus aethiops): In response to PDGF, binding of ptdlns (3,4,5)p3 and/or ptdlns(3,4)p2 to the PH domain of PDK-1 causes its translocation to the plasma membrane where it co-localises with PKB, significantly contributing to the scale of PKB activation.
  Evidence (PMID 21798082; Homo sapiens): Pip3 acts in turn as a docking site for two kinases, phosphoinositide-dependent kinase 1 (PDK1) and AKT, and the subsequent phosphorylation of AKT at serine 308 by PDK1, leading to AKT activation.
10. PIP3 (small molecule) [receptor] up-regulates the activity of PDPK1 by chemical activation.
  Evidence (PMID 9094314; in vitro): We tested the kinase in the presence of several inositol phospholipids and found that only low micromolar concentrations of the D enantiomers of either phosphatidylinositol 3,4,5-triphosphate (PtdIns(3,4,5)P3) or PtdIns(3,4)P2 were effective in potently activating the kinase, which has been named PtdIns(3,4,5)P3-dependent protein kinase-1 (PDK1)
11. INSR (Insulin receptor) [receptor] up-regulates the activity of INSR [receptor] by phosphorylation at Tyr1190 (DIYETDYyRKGGKGL), Tyr999 (YASSNPEyLSASDVF), Tyr1185 (FGMTRDIyETDYYRK), Tyr1361 (SYEEHIPyTHMNGGK), Tyr1011 (DVFPCSVyVPDEWEV), Tyr1189 (RDIYETDyYRKGGKG), Tyr1355 (SLGFKRSyEEHIPYT), Tyr992 (DGPLGPLyASSNPEY).
  Evidence (PMID 2449432; in vitro): We identified the major autophosphorylation sites in the insulin receptor and correlated their phosphorylation with the phosphotransferase activity of the receptor on synthetic peptides. We conclude that 1) autophosphorylation of the insulin receptor begins by phosphorylation of Tyr-1146 and either Tyr-1150 or Tyr-1151;
  Evidence (PMID 3166375; in vitro): This approach revealed that insulin stimulates autophosphorylation of the insulin-receptor beta-subunit in vitro on at least seven tyrosine residues distributed among three distinct domainsAt least two further tyrosine residues appeared to be phosphorylated after those in domains 2 and 3. These residues probably residue within a domain lying in close proximity to the inner face of the plasma membrane containing tyrosines 953, 960 and 972
12. INSR [receptor] up-regulates the activity of IRS1 by phosphorylation at Tyr632 (GRKGSGDyMPMSPKS), Tyr896 (EPKSPGEyVNIEFGS), Tyr1229 (SSEDLSAyASISFQK), Tyr612 (TLHTDDGyMPMSPGV), Tyr465 (GEEELSNyICMGGKG), Tyr989 (VPSSRGDyMTMQMSC), Tyr941 (EETGTEEyMKMDLGP).
  Evidence (PMID 7651388; Cricetulus griseus, CHO cell): Therefore, during insulin stimulation irs-1 undergoes tyrosine phosphorylation, and a portion of tyrosine phosphorylated irs-1 associated with the insulin receptor. The insulin receptor substrate-1 (irs-1) is rapidly phosphorylated on several tyrosine residues by the activated insulin receptor. Insulin signals are mediated through tyrosine phosphorylation of specific proteins such as insulin receptor substrate 1 (irs-1) and shc by the activated insulin receptor (ir).
  Evidence (PMID 11416002; Rattus norvegicus): All known IRS proteins contain multiple YXXM motifs that upon phosphorylation by activated insulin re- ceptors Tyr(612) and Tyr(632) in human insulin receptor substrate-1 are important for full activation of insulin-stimulated phosphatidylinositol 3-kinase activity and translocation of GLUT4 in adipose cells
  Evidence (PMID 12220227; Homo sapiens, adipocyte): Here we show that stimulation by insulin of freshly isolated primary adipocytes resulted in the expected rapid tyrosine phosphorylation of the insulin receptor, IRS-1 and IRS-3. Inhibition of PI 3-kinase enhanced the insulin-stimulated phosphorylation of IRS-1 on (i) Tyr(612) and Tyr(941) (p85 binding sites), concomitant with an increased association of the p85 subunit of PI 3-kinase; (ii) Tyr(896) (a Grb2 binding site); and (iii) Tyr(1229) (an SHP-2 binding site), although little or no binding of SHP-2 to IRS-1 was detectable under any conditions.
  Evidence (PMID 7651388; Rattus norvegicus): All known IRS proteins contain multiple YXXM motifs that upon phosphorylation by activated insulin receptors A previous study using phosphopeptides suggested that tyrosine-phosphorylated YXXM motifs at positions 608 and 939 in rat IRS-1 bind with high affinity to SH2 domains of p85, and motifs at positions 460 and 987 bind with lower affinity (10).
13. RPS6KA1 (Ribosomal protein S6 kinase alpha-1) up-regulates RPS6 by phosphorylation at Ser235 (IAKRRRLsSLRASTS), Ser240 (RLSSLRAsTSKSESS), Ser236 (AKRRRLSsLRASTSK), Ser244 (LRASTSKsESSQK).
  Evidence (PMID 17360704; Homo sapiens): We demonstrate that while ribosomal s6 kinase 1 (s6k1) phosphorylates rps6 at all sites, rsk exclusively phosphorylates rps6 at ser(235/236) in vitro and in vivo using an mtor-independent mechanism.
  Evidence (PMID 21233202; Homo sapiens): In response to mitogenic stimuli, rps6 undergoes ordered c-terminal phosphorylation by p70 s6 kinases and p90 ribosomal s6 kinases on four conserved ser residues (ser-235, ser-236, ser-240, and ser-244) whose modification potentiates rps6 cap binding activity
14. RPS6KA1 down-regulates GSK3B by phosphorylation at Ser9 (SGRPRTTsFAESCKP).
  Evidence (PMID 11584304; Homo sapiens): S6k then phosphorylates the same serine residue on gsk3 that is targeted by pkb/akt (fig. 1), thereby inhibiting its activity.
15. LAMTOR (complex: LAMTOR5, LAMTOR4, LAMTOR1, LAMTOR3, LAMTOR2) up-regulates the activity of RAGAC (complex) by relocalization; target in mTORC1.
  Evidence (PMID 20381137; Homo sapiens, HEK-293 cell): We identify the trimeric Ragulator protein complex as a new component of the mTORC1 pathway that interacts with the Rag GTPases, is essential for localizing them and mTORC1 to the lysosomal surface, and is necessary for the activation of the mTORC1 pathway by amino acids.
16. AKT (protein family: AKT1, AKT2, AKT3) down-regulates the activity of TSC (complex) by phosphorylation.
  Evidence (PMID 19593385; Mus musculus, 3T3-L1 cell): In examining the requirements for different Akt-mediated phosphorylation sites on TSC2, we find that only TSC2 mutants lacking all five previously identified Akt sites fully block insulin-stimulated mTORC1 signaling in reconstituted Tsc2 null cells, and this mutant also inhibits adipogenesis
17. SREBF1 (Sterol regulatory element-binding protein 1) [nuclear factor] up-regulates Lipogenesis (phenotype) (indirect).
  Evidence (PMID 15589694; Mus musculus): In vivo studies using transgenic and knockout mice suggest that SREBP-1c is involved in FA synthesis and insulin induced glucose metabolism (particularly in lipogenesis),
18. PDPK1 (3-phosphoinositide-dependent protein kinase 1) up-regulates the activity of AKT (protein family) by phosphorylation at Thr308 (KDGATMKtFCGTPEY).
  Evidence (PMID 10226025; Rattus norvegicus, brain): Protein kinase B (PKB) is activated by phosphorylation of Thr308 and of Ser473. Thr308 is phosphorylated by the 3-phosphoinositide-dependent protein kinase-1 (PDK1) but the identity of the kinase that phosphorylates Ser473 (provisionally termed PDK2) is unknown.
  Evidence (PMID 9512493; Homo sapiens, muscle, skeletal muscle, myotube): The activation of PKBbeta and PKBamma by PDK11 was accompanied by the phosphorylation of the residues equivalent to Thr308 in PKBalpha, namely Thr309 (PKBbeta) and Thr305 (PKBgamma)
  Evidence (PMID 15743829; Homo sapiens): 3-phosphoinositide-dependent kinase 1 (PDK1) phosphorylates the activation loop of a number of protein serine/threonine kinases of the AGC kinase superfamily, including protein kinase B (PKB; also called Akt),
19. IRS1 (Insulin receptor substrate 1) up-regulates the activity of PIK3R1 by binding.
  Evidence (PMID 21798082; Rattus norvegicus, skeletal muscle): Phosphorylated irs then acts as docking site to recruit and activate phosphatidylinositol-3-kinase (pi3k) which phosphorylates membrane phospholipids, generating phosphoinositide-3,4,5-triphosphate (pip3) from phosphoinositide-4,5-biphosphate (pip2).
20. GSK3B (Glycogen synthase kinase-3 beta) destabilizes SREBF1 [nuclear factor] by phosphorylation at Ser430 (DTLTPPPsDAGSPFQ), Ser434 (PPPSDAGsPFQSSPL), Thr426 (TEVEDTLtPPPSDAG).
  Evidence (PMID 16825193; Homo sapiens, HeLa cell): The transcription factor SREBP1 is degraded by the ubiquitin-proteasome system following phosphorylation of Thr426 and Ser430 in its phosphodegron. We now demonstrate that the glycogen synthase kinase (GSK)-3beta-dependent phosphorylation of these residues in SREBP1 is enhanced in response to specific DNA binding
  Evidence (PMID 19126544; Homo sapiens, HEK-293 cell): Importantly, we demonstrate that the mature form of endogenous SREBP1 is phosphorylated on Ser-434. Glycogen synthase kinase-3 phosphorylates Ser-434, and the phosphorylation of this residue is attenuated in response to insulin signaling. Interestingly, phosphorylation of Ser-434 promotes the glycogen synthase kinase-3-dependent phosphorylation of Thr-426 and Ser-430 and destabilizes SREBP1.
21. TSC (complex: TSC2, TSC1) down-regulates the activity of RHEB as a GTPase-activating protein.
  Evidence (PMID 15340059; Homo sapiens): Tsc2 functions as a gap to inhibit rheb activity. Tsc2 displays gap (gtpase-activating protein) activity specifically towards the small g protein rheb and inhibits its ability to stimulate the mtor signaling pathway. It has recently been shown that tsc2 has gtpase-activating protein (gap) activity towards the ras family small gtpase rheb (ras homolog enriched in brain), and tsc1/2 antagonizes the mtor signaling pathway via stimulation of gtp hydrolysis of rheb.
22. RAGAC (complex: RRAGA, RRAGC) up-regulates the activity of MTOR by relocalization; target in mTORC1.
  Evidence (PMID 20381137; Homo sapiens, HEK-293 cell): The Rag GTPases interact with mTORC1 and are proposed to activate it in response to amino acids by promoting mTORC1 translocation to a membrane-bound compartment that contains the mTORC1 activator, Rheb
23. PIK3R1 (Phosphatidylinositol 3-kinase regulatory subunit alpha) up-regulates the activity of PIK3CA by binding.
  Evidence (PMID 14665640; Chlorocebus aethiops, COS cell): Signal transduction pathways triggered by Tie2 have been extensively examined. Tyr-1101of Tie2 directly associates in a phosphotyrosine (pTyr)-dependent manner with the p85 regulatory subunit of phosphatidylinositol (PI) 3-kinase, which in turn activate PI 3-kinase, leading to cell motility and survival
24. MTOR (Serine/threonine-protein kinase mTOR) up-regulates the activity of RPS6KB1 by phosphorylation at Thr412 (NQVFLGFtYVAPSVL), Ser394 (TRQTPVDsPDDSTLS), Ser434 (SFEPKIRsPRRFIGS); acting in mTORC1.
  Evidence (PMID 10579915; Homo sapiens, HEK-293 cell): S6 kinases are under the control of the PI3K relative, mammalian Target Of Rapamycin (mTOR), which may serve an additional function as a checkpoint for amino acid availability.
  Evidence (PMID 23486913; Sus scrofa, parathyroid hormone secreting cell): Collectively, these results indicate that Arg, Leu, and Gln act coordinately to stimulate proliferation of pTr cells through activation of the MTOR-RPS6K-RPS6-EIF4EBP1 signal transduction pathway
  Evidence (PMID 12782654; Mus musculus, MEF cell): S6K1 is a positive regulator of protein synthesis, and its activity is induced by mTOR-mediated phosphorylation.
  Evidence (PMID 10567431; in vitro): We report here that a mammalian recombinant p70alpha polypeptide, extracted in an inactive form from rapamycin-treated cells, can be directly phosphorylated by the mTOR kinase in vitro predominantly at the rapamycin-sensitive site Thr-412. mTOR-catalyzed p70alpha phosphorylation in vitro is accompanied by a substantial restoration in p70alpha kinase activity toward its physiologic substrate
  Evidence (PMID 17510057; Mus musculus, NIH-3T3 cell): mTORC1 catalyzes the phosphorylation of eIF4E binding protein-1 (4EBP1, also known as PHAS-I) and p70 S6 kinase 1 (S6K1)Phosphorylation of S6K1 at Thr-389
25. MTOR down-regulates the activity of AKT1S1 by phosphorylation at Ser183 (PTQQYAKsLPVSVPV), Ser212 (EENGPPSsPDLDRIA), Ser221 (DLDRIAAsMRALVLR); acting in mTORC1; target in mTORC1.
  Evidence (PMID 17517883; Homo sapiens, HEK-293 cell): The proline-rich Akt substrate of 40 kilodaltons (PRAS40) was identified as a raptor-binding protein that is phosphorylated directly by mammalian target of rapamycin (mTOR) complex 1 (mTORC1) but not mTORC2 in vitro, predominantly at PRAS40 (Ser(183)).PRAS40 binding to raptor was also abolished by mutation of the major mTORC1 phosphorylation site, Ser(183), to Asp.
  Evidence (PMID 18372248; in vitro): In this study, we used two-dimensional phosphopeptide mapping in conjunction with mutational analysis to show that in addition to ser-183, mtorc1 also phosphorylates ser-212 and ser-221 in pras40 when assayed in vitro.
  Evidence (PMID 18372248; in vitro): Pras40 functions as a negative regulator when bound to mtorc1, and it dissociates from mtorc1 in response to insulin. Pras40 has been demonstrated to be a substrate of mtorc1, and one phosphorylation site, ser-183, has been identified.
  Evidence (PMID 18372248; in vitro): We propose that after mtorc1 kinase activation by upstream regulators, pras40 is phosphorylated directly by mtor, thus contributing to the relief of pras40-mediated substrate competitionwe also find that mutation of ser-221 to ala increases the inhibitory activity of pras40 toward mtorc1.
26. MTOR down-regulates the activity of EIF4EBP1 by phosphorylation at Ser65 (FLMECRNsPVTKTPP), Thr37 (PPGDYSTtPGGTLFS), Thr46 (GGTLFSTtPGGTRII), Thr45 (PGGTLFStTPGGTRI), Thr70 (RNSPVTKtPPRDLPT), Thr36 (LPPGDYStTPGGTLF), Ser83 (PTIPGVTsPSSDEPP); acting in mTORC1; target in mTORC1.
  Evidence (PMID 23486913; Sus scrofa, trophectoderm): These results indicate that arg, leu, and gln act coordinately to stimulate proliferation of ptr cells through activation of the mtor-rps6k-rps6-eif4ebp1 signal transduction pathway. Specifically as part of mtorc1, mtor directly phosphorylates the ribosomal protein s6 kinases (s6k1 and s6k2) and the eukaryotic initiation factor 4e (eif4e)-binding proteins (4e-bp1 and 4e-bp2), both of which control specific steps in the initiation of cap-dependent translation
  Evidence (PMID 12747827; Homo sapiens, HEK-293 cell): Here, we show that a functional TOS motif is required for 4E-BP1 to bind to raptor (a recently identified mTOR-interacting protein), for 4E-BP1 to be efficiently phosphorylated in vitro by themTOR/raptor complex, and for 4E-BP1 to be phosphorylated in vivo at all identified mTOR-regulated sites. mTOR/raptor regulated phosphorylation is necessary for 4E-BP's efficient release from the translational initiation factor eIF4E. We find that the TOS motif is absolutely required for efficient phosphorylation of 4E-BP1 at all the identified mTOR-regulated sites, namely, Thr37/46, Ser65, and Thr70 in vivo.
  Evidence (PMID 20670887; Mus musculus, MEF cell): Specifically as part of mTORC1, mTOR directly phosphorylates the ribo- somal protein S6 kinases (S6K1 and S6K2) and the eukaryotic initiation factor 4E (eIF4E)-binding proteins (4E-BP1 and 4E-BP2), both of which control specific steps in the initiation of cap-dependent translation
  Evidence (PMID 17510057; Homo sapiens, HEK-293 cell, adipocyte): In response to insulin and nutrients, mTORC1, consisting of mTOR, raptor (regulatory-associated protein of mTOR), and mLST8, is activated and phosphorylates eukaryotic initiation factor 4E-binding protein (4EBP) and p70 S6 kinase to promote protein synthesis and cell size.
  Evidence (PMID 9465032; Homo sapiens, HEK-293 cell): Mtorc1 promotes protein synthesis by phosphorylating the eukaryotic initiation factor 4e (eif4e)- binding protein 1 (4e-bp1) and the p70 ribosomal s6 kinase 1 (s6k1). Raft1 phosphorylation of 4e-bp1 on thr-36 and thr-45 blocks its association with the cap-binding protein, eif-4e,in vitro. in response to insulin and nutrients, mtorc1, consisting of mtor, raptor (regulatory-associated protein of mtor), and mlst8, is activated and phosphorylates eukaryotic initiation factor 4e-binding protein (4ebp) and p70 s6 kinase to promote protein synthesis and cell size.
  Evidence (PMID 9204908; Homo sapiens): MTOR phosphorylated PHAS-I on serine and threonine residues in vitro, and these modifications inhibited the binding of PHAS-I to eIF-4E.
  Evidence (PMID 10942774; Homo sapiens, HEK-293T cell): PHAS-I in adipocytes and HEK293 cells is phosphorylated in the following five sites, all of which conform to a (S/T)P motif (9, 10): Thr-36, Thr-45, Ser-64, Thr-69, and Ser-82. Thr-45 and Ser-64 flank the eIF4E-binding motif (7, 8), and phosphorylation of either site blocks eIF4E binding in vitro (10, 11). Insulin stimulates the phosphorylation of Thr-36, Thr-45, Ser-64, and Thr-69 in both fat cells and HEK293 cells, and incubating cells with rapamycin decreases the phosphorylation of these sites.Immunoprecipitated epitope-tagged mammalian target of rapamycin (mTOR) phosphorylated Thr-36/45. mTOR also phosphorylated Thr-69 and Ser-64 but only when purified immune complexes were incubated with the activating antibody, mTAb1.
  Evidence (PMID 10942774; Homo sapiens): Mammalian target of rapamycin-dependent phosphorylation of phas-i in four (s/t)p sites detected by phospho-specific antibodies.
27. MTOR down-regulates the activity of TFEB [nuclear factor] by phosphorylation at Ser211 (LVGVTSSsCPADLTQ); acting in mTORC1.
  Evidence (PMID 22692423; Homo sapiens, HeLa cell): Our data points to the lysosome as the site where mTORC1-dependent phosphorylation of TFEB occurs. [...]Our study has revealed a specific role for phosphorylation of TFEB S211 in the negative regulation of the nuclear abundance of TFEB. This occurs through the promotion of 14-3-3 binding and the masking of the nearby NLS on TFEB.
28. MTOR down-regulates the activity of ULK1 by phosphorylation at Ser758 (PVVFTVGsPPSGSTP); acting in mTORC1.
  Evidence (PMID 21460634; Homo sapiens, HEK-293 cell): mTORC1, which is often referred to as the gatekeeper to autophagy, is a key regulator of the Ulk1-Atg13-FIP200 kinase complex.11,14,25 Under nutrient-rich conditions, active mTORC1 associates with and inactivates the Ulk1-Atg13-FIP200 complex by phosphorylating Ulk1 and Atg13.
  Evidence (PMID 21383122; Homo sapiens, U2-OS cell): When cells are replenished with rich medium, mtor is activated;it phosphorylates serine 638 and serine 758. The phosphorylation of ulk1 at serine 758 then leads to reassociation between ulk1 and ampk.
  Evidence (PMID 19690328; Homo sapiens): The complementary inhibitory mechanism in which mtorc1 phosphorylates the autophagy regulatory complex containing unc-51-like kinase 1 (ulk1), the mammalian atg13 protein, and focal adhesion kinase interacting protein of 200 kd (fip200) has also been elucidated.
29. MTOR up-regulates the activity of RPTOR by phosphorylation at Ser855 (QRVLDTSsLTQSAPA), Ser859 (DTSSLTQsAPASPTN), Ser863 (LTQSAPAsPTNKGVH); acting in mTORC1; target in mTORC1.
  Evidence (PMID 19864431; Homo sapiens, HEK-293 cell): Strikingly, raptor Ser(863) phosphorylation is absolutely required for raptor Ser(859) and Ser(855) phosphorylation. These data suggest that mTORC1 activation leads to raptor multisite phosphorylation and that raptor Ser(863) phosphorylation functions as a master biochemical switch that modulates hierarchical raptor phosphorylation (e.g. on Ser(859) and Ser(855))
  Evidence (PMID 19864431; Homo sapiens, HEK-293 cell): Our data that insulin-stimulated raptor ser863 phosphorylation requires kinase-active mtorc1 and displays rapamycin sensitivity in intact cells, together with the data of wang et al. (67) that mtor phosphorylates raptor ser863 in vitro, strongly suggest that mtor itself mediates raptor ser863 phosphorylation. / strikingly, raptor ser863 phosphorylation is absolutely required for raptor ser859 and ser855 phosphorylation. These data suggest that mtorc1 activation leads to raptor multisite phosphorylation and that raptor ser863 phosphorylation functions as a master biochemical switch that modulates hierarchical raptor phosphorylation
  Evidence (PMID 19346248; Homo sapiens, HEK-293 cell): The phosphorylation of raptor is stimulated by insulin and inhibited by rapamycin. Importantly, the site-directed mutation of raptor at one phosphorylation site, Ser(863), reduced mTORC1 activity both in vitro and in vivo.
30. RHEB (GTP-binding protein Rheb) up-regulates the activity of MTOR by binding.
  Evidence (PMID 15854902; Homo sapiens, HEK-293 cell): Rheb binds and regulates the mTOR kinase.
  Evidence (PMID 20006481; Homo sapiens, HEK-293 cell): Rheb stimulates the phosphorylation of mtor and plays an essential role in regulation of s6k and 4ebp1 in response to nutrients and cellular energy status.
31. ULK1 (Serine/threonine-protein kinase ULK1) down-regulates AMPK (complex) by phosphorylation.
  Evidence (PMID 21460634; Homo sapiens): Ulk1/2 in turn phosphorylates all three subunits of ampk and thereby negatively regulates its activity.
32. RPS6KB1 (Ribosomal protein S6 kinase beta-1) destabilizes IRS1 by phosphorylation at Ser639 (YMPMSPKsVSAPQQI), Ser527 (RFRKRTHsAGTSPTI).
  Evidence (PMID 18498745; Mus musculus, MEF cell): In this report, we identified insulin receptor substrate 1 (IRS-1), a critical mediator of the insulin/insulin-like growth factor 1 signaling, as a proteolytic target of the CUL7 E3 ligase in a manner that depends on mammalian target of rapamycin and the p70 S6 kinase activities.Elimination of phosphorylation at S307/S312/S527/S636/S639 renders V5-IRS-1 partially resistant to degradation by Fbw8
33. RPS6KB1 down-regulates the activity of IRS1 by phosphorylation at Ser636 (SGDYMPMsPKSVSAP), Ser639 (YMPMSPKsVSAPQQI), Ser1101 (GCRRRHSsETFSSTP), Ser307 (TRRSRTEsITATSPA), Ser527 (RFRKRTHsAGTSPTI), Ser270 (EFRPRSKsQSSSNCS).
  Evidence (PMID 15306821; Mus musculus): Nevertheless, s6k1-deficient mice remain sensitive to insulin owing to the apparent loss of a negative feedback loop from s6k1 to insulin receptor substrate 1 (irs1), which blunts s307 and s636/s639 phosphorylation; thus under conditions of nutrient satiation s6k1 negatively regulatesinsulin.
  Evidence (PMID 15306821; Mus musculus): Nevertheless, s6k1-deficient mice remain sensitive to insulin owing to the apparent loss of a negative feedback loop from s6k1 to insulin receptor substrate 1 (irs1), which blunts s307 and s636/s639 phosphorylation; thus under conditions of nutrient satiation s6k1 negatively regulates insulin.
  Evidence (PMID 16914728; Homo sapiens, HEK-293 cell): Turnover of the active fraction of irs1 involves raptor-mtor- and s6k1-dependent serine phosphorylation in cell culture models of tuberous sclerosiss6k1 phosphorylates irs1 in vitro on multiple residues showing strong preference for rxrxxs/t over s/t,p sites.
  Evidence (PMID 9312143; Homo sapiens, ovary, myotube, brain): Turnover of the active fraction of irs1 involves raptor-mtor- and s6k1-dependent serine phosphorylation in cell culture models of tuberous sclerosiss6k1 phosphorylates irs1 in vitro on multiple residues showing strong preference for rxrxxs/t over s/t,p sites.
34. RPS6KB1 up-regulates the activity of RPS6 by phosphorylation at Ser235 (IAKRRRLsSLRASTS), Ser236 (AKRRRLSsLRASTSK).
  Evidence (PMID 15809305; Mus musculus): A knockin mouse carrying mutations at all phosphorylation sites in the primary s6k substrate, ribosomal protein s6 (rps6), has provided insight into the physiological role of this protein phosphorylation event. Of the many known substrates of s6k1, it is rps6 that has been shown to be directly involved, via its phosphorylation, in controlling cell size.
35. PIK3CA (Phosphatidylinositol 4,5-bisphosphate 3-kinase catalytic subunit alpha isoform) up-regulates the quantity of PIP3 (small molecule) [receptor] by chemical modification.
  Evidence (PMID 24647478; Homo sapiens; AKT is a serine-threonine protein kinase that plays important roles in cell growth, proliferation and apoptosis. It is activated after binding to phosphatidylinositol phosphates (PIPs) with phosphate s at positions 3, 4 and 3,4,5 on the inositol ring): Stimulation of tyrosine kinase receptors initiates a signaling cascade that activates pi3k. Activated pi3k uses pip2 to generate pip3, which recruit akt to the plasma membrane through its pleckstrin homology (ph) domain, permitting its activation by pdks.
  Evidence (PMID 24367090; Homo sapiens; AKT is a serine-threonine protein kinase that plays important roles in cell growth, proliferation and apoptosis. It is activated after binding to phosphatidylinositol phosphates (PIPs) with phosphate s at positions 3, 4 and 3,4,5 on the inositol ring): Insulin activation of phosphoinositide 3-kinase (pi3k) signaling regulates glucose homeostasis through the production of phosphatidylinositol 3,4,5-trisphosphate (pip3). The dual-specificity phosphatase and tensin homolog deleted on chromosome 10 (pten) blocks pi3k signaling by dephosphorylating pip3, and is inhibited through its interaction with phosphatidylinositol 3,4,5-trisphosphate-dependent rac exchanger 2
36. EIF4EBP1 (Eukaryotic translation initiation factor 4E-binding protein 1) down-regulates the activity of EIF4E by binding.
  Evidence (PMID 23584478; Homo sapiens): The rate-limiting factor for translation is eukaryotic translation initiation factor 4E (eIF4E), which is negatively regulated by eIF4E-binding protein 1 (4E-BP1).
37. EIF4E (Eukaryotic translation initiation factor 4E) up-regulates Protein_synthesis (phenotype) (indirect).
  Evidence (PMID 15094766; Homo sapiens): A key player in the regulation of translation is the mRNA 5' cap-binding protein eIF4E, which is the rate-limiting member of the eIF4F complex
38. AMPK (complex: PRKAB2, PRKAG1, PRKAA2, PRKAA1, PRKAG3, PRKAG2, PRKAB1) up-regulates INSR [receptor] by phosphorylation.
  Evidence (PMID 22207502; Homo sapiens, muscle): Ampk phosphorylates and activates theinsulinreceptor, providing a direct link between ampk and theinsulin pathway.
39. AMPK (complex) down-regulates SREBF1 [nuclear factor] by phosphorylation at Ser396 (TAVHKSKsLKDLVSA).
  Evidence (PMID 21459323; Homo sapiens): Here we demonstrate that ampk interacts with and directly phosphorylates sterol regulatory element binding proteins (srebp-1c and -2). Ser372
  Evidence (PMID 21892142; Homo sapiens): Ampk was recently found to phosphorylate a conserved serine near the cleavage site within srebp1, suppressing its activation
40. AMPK (complex) up-regulates the activity of TSC (complex) by phosphorylation; acting in AMPK.
  Evidence (PMID 16959574; Mus musculus, MEF cell): GSK3 inhibits the mTOR pathway by phosphorylating TSC2 in a manner dependent on AMPK-priming phosphorylation
41. AMPK (complex) up-regulates ULK1 by phosphorylation at Ser638 (FDFPKTPsSQNLLAL), Ser556 (GLGCRLHsAPNLSDL), Ser317 (SHLASPPsLGEMQQL).
  Evidence (PMID 21205641; Homo sapiens): In a screen for conserved substrates of ampk, we identified ulk1 and ulk2, mammalian orthologs of the yeast protein kinase atg1, which is required for autophagy.
  Evidence (PMID 19584320; Homo sapiens): In a screen for conserved substrates of ampk, we identified ulk1 and ulk2, mammalian orthologs of the yeast protein kinase atg1, which is required for autophagy.
  Evidence (PMID 21460634; Homo sapiens): Ampk and ulk1 interact and that the latter is phosphorylated by ampk. This phosphorylation leads to the direct activation of ulk1 by ampk bypassing mtor-inhibition.
42. AMPK (complex) up-regulates PPARGC1A [nuclear factor] by phosphorylation at Ser539 (SLFNVSPsCSSFNSP), Thr178 (NHNHRIRtNPAIVKT).
  Evidence (PMID 17609368; Homo sapiens, muscle, skeletal muscle): Ampk phosphorylates pgc-1alpha directly both in vitro and in cells. These direct phosphorylations of the pgc-1alpha protein at threonine-177 and serine-538.
43. AMPK (complex) up-regulates the activity of PPARGC1A [nuclear factor] by phosphorylation at Thr178 (NHNHRIRtNPAIVKT), Ser539 (SLFNVSPsCSSFNSP).
  Evidence (PMID 17609368; Mus musculus, skeletal muscle): AMPK phosphorylates PGC-1alpha directly both in vitro and in cells. These direct phosphorylations of the PGC-1alpha protein at threonine-177 and serine-538 are required for the PGC-1alpha-dependent induction of the PGC-1alpha promoter
  Evidence (PMID 20640476; Homo sapiens): AMPK can directly phosphorylate PGC-1a at Thr177 and Ser538 in in vitro assays PGC-1a phosphorylation might not directly affect its intrinsic coactivation activity, but, rather, release it from its repressor protein p160myb [79] and/or allow deacetylation and subsequent activation by SIRT1
44. PPARGC1A (Peroxisome proliferator-activated receptor gamma coactivator 1-alpha) [nuclear factor] up-regulates Mitochondrial_biogenesis (phenotype) (indirect).
  Evidence (PMID 23277535; Homo sapiens): PGC1a is a positive regulator of mitochondrial biogenesis and respiration, adaptive thermogenesis, gluconeogenesis as well as many other metabolic proc

Genes: AKT1, AKT1S1, AKT2, AKT3, DEPTOR, EEF1A1, EIF4E, EIF4EBP1, GSK3B, INS, INSR, IRS1, LAMTOR1, LAMTOR2, LAMTOR3, LAMTOR4, LAMTOR5, MAPK1, MAPK3, MLST8, MTOR, PDPK1, PIK3CA, PIK3R1, PPARG, PPARGC1A, PRKAA1, PRKAA2, PRKAB1, PRKAB2, PRKAG1, PRKAG2, PRKAG3, PRR5, PTEN, RHEB, RICTOR, RPS6, RPS6KA1, RPS6KB1, RPTOR, RRAGA, RRAGC, SREBF1, TFEB, TSC1, TSC2, ULK1